# arsenite-transporting ATPase
EC 7.3.2.7
Class: Translocases > Catalysing the translocation of inorganic anions and their chelates > Linked to the hydrolysis of a nucleoside triphosphate
Systematic name: ATP phosphohydrolase (arsenite-exporting)
Also called: arsAB (gene names)

Reaction:
* ATP + H2O + arsenite[side 1] = ADP + phosphate + arsenite[side 2]

Substrates:
* ATP; H2O; arsenite[side 1]

Products:
* ADP; phosphate; arsenite[side 2]

Comment:
* This bacterial transporter does not belong to the ABC superfamily, and instead is a member of its own family, referred to as the Ars family. The enzyme usually contains two subunits where one (with 12 membrane-spanning segments) forms the 'channel' part and the other (occurring in pairs peripherally to the membrane) contains the ATP-binding site. It forms an arsenite efflux pump that removes arsenite from the cytoplasm, and can also remove antimonite anions.

Orthologs:
* arsenite/tail-anchored protein-transporting ATPase (arsA, ASNA1, K01551): human GET3; budding yeast GET3; Arabidopsis AT1G01910, AT3G10350, AT5G60730

History:
* EC 7.3.2.7 created 2000 as EC 3.6.3.16, transferred 2019 to EC 7.3.2.7

References:
* Silver S et al. DNA sequence analysis of bacterial toxic heavy metal resistances. Biol Trace Elem Res 21:145-63 (1989) PMID:2484581
* Rosen BP et al. Molecular analysis of an anion pump: purification of the ArsC protein. Arch Biochem Biophys 284:381-5 (1991) PMID:1703401
* Bruhn DF et al. The arsenical resistance operon of IncN plasmid R46. FEMS Microbiol Lett 139:149-53 (1996) PMID:8674982
* Zhou T et al. Crystallization and preliminary x-ray analysis of the catalytic subunit of the ATP-dependent arsenite pump encoded by the Escherichia coli plasmid R773. Acta Crystallogr D Biol Crystallogr 55 ( Pt 4):921-4 (1999) PMID:10089335
